Relations of Homo sapiens CARTPT in Comparative Toxicogenomics Database, through Pathway Commons
This database curates links between chemicals and genes. Its gene-to-gene pairs are inferred by rule, often only because both genes are linked to the same chemical, so the cited papers may not show a direct effect.

CARTPT has its expression controlled by APOE [PMID 31472362].
CARTPT is affected by 2-naphthylamine [PMID 18247414]; Nicotine [PMID 18247414]; arsenite(3-) [PMID 23974009]; benzo[a]pyrene [PMID 18247414, 21839799, 27901495]; cocaine [PMID 15009677]; entinostat [PMID 27188386]; fonofos [PMID 22847954]; malathion [PMID 37047231]; methylmercury chloride [PMID 34089799]; parathion [PMID 22847954]; terbufos [PMID 22847954].